Pathway: heme O biosynthesis
Organism: Pyrobaculum calidifontis (strain DSM 21063 / JCM 11548 / VA1)

Class: Porphyrin-containing compound metabolism

Sub-pathway: heme O from protoheme
Step 1 of 1: Protoheme IX farnesyltransferase 1, gene ctaB1 (Pcal_1923), UniProt A3MXH2, EC 2.5.1.141
  heme b + (2E,6E)-farnesyl diphosphate + H2O = Fe(II)-heme o + diphosphate [RHEA:28070]
  Location: Cell membrane; Multi-pass membrane protein
  Evidence for the pathway: by sequence model
Step 1 of 1: Protoheme IX farnesyltransferase 2, gene ctaB2 (Pcal_1946), UniProt A3MXJ5, EC 2.5.1.141
  heme b + (2E,6E)-farnesyl diphosphate + H2O = Fe(II)-heme o + diphosphate [RHEA:28070]
  Location: Cell membrane; Multi-pass membrane protein
  Evidence for the pathway: by sequence model
